Reaction: AH2 + 2 ATP + hydroxylamine + H2O = A + 2 ADP + NH4(+) + 2 phosphate
Not balanced or not checked.
Compounds:
- AH2 (MNXM1105763; chebi:17499), H4*, charge 0, SMILES [H][*]([H])([H])[H]
- ATP (MNXM3; chebi:30616), C10H12N5O13P3, charge -4, SMILES NC1=NC=NC2=C1N=CN2[C@@H]1O[C@H](COP(=O)([O-])OP(=O)([O-])OP(=O)([O-])[O-])[C@@H](O)[C@H]1O
- hydroxylamine (MNXM730229; chebi:15429), H3NO, charge 0, SMILES [H]ON([H])[H]
- H2O (WATER; mnx:WATER), H2O, charge 0, SMILES [H]O[H]
- A (MNXM35; chebi:13193), H4*, charge 0, SMILES [H][*]([H])([H])[H]
- ADP (MNXM40333; chebi:456216), C10H12N5O10P2, charge -3, SMILES NC1=NC=NC2=C1N=CN2[C@@H]1O[C@H](COP(=O)([O-])OP(=O)([O-])[O-])[C@@H](O)[C@H]1O
- NH4(+) (MNXM729302; chebi:28938), H4N, charge 1, SMILES [H][N+]([H])([H])[H]
- phosphate (MNXM9; chebi:43474), HO4P, charge -2, SMILES [H]OP(=O)([O-])[O-]

The same reaction in each source database:
- Rhea: A + NH4(+) + 2 ADP + 2 phosphate + H(+) = hydroxylamine + AH2 + 2 ATP + H2O

Names: benzoyl-CoA reductase
EC numbers: 1.3.7.8 (benzoyl-CoA reductase)
Source identifiers: Rhea 30723
MetaNetX MNXR190044
